# Flavohemoprotein (hmp, b2552, UniProt P24232); also called Flavohemoglobin, HMP, Hemoglobin-like protein, Nitric oxide dioxygenase, NO oxygenase, NOD

Organism: Escherichia coli K-12 MG1655
EC: 1.14.12.17
Location: Cytoplasm.
General function: Involved in oxidoreductase activity
Specific function: Various electron acceptors are also reduced by HMP in vitro, including dihydropterine, ferrisiderophores, ferric citrate, cytochrome c, nitrite, S-nitrosoglutathione, and alkylhydroperoxides. However, it is unknown if these reactions are of any biological significance in vivo

## Reactions
Nitric oxide + 2 Oxygen + NADH + NADPH <=> 2 Nitrate + NAD + NADP + Hydrogen ion
NAD(P)+ + Tetrahydropteridine <=> NAD(P)H + 6,7-Dihydropteridine + Hydrogen ion
NAD(P)H + Nitric oxide + Oxygen => NAD(P)+ + Nitrate + Hydrogen ion
2 Nitric oxide + 2 Oxygen + NAD(P)H => 2 Nitrate + NAD(P)(+)

## Metabolites
6,7-Dihydropteridine; Hydrogen ion; NAD; NADH; NADP; NADPH; Nitrate; Nitric oxide; Oxygen; Tetrahydropteridine

## Gene Ontology
Function: binding; catalytic activity; cation binding; heme binding; ion binding; iron ion binding; metal ion binding; oxidoreductase activity; oxygen binding; transition metal ion binding
Process: establishment of localization; gas transport; metabolic process; oxidation reduction; oxygen transport; transport

## References
PMID 1601132, PMID 9770277, PMID 9278503, PMID 11690654, PMID 12741837, PMID 12663656, PMID 12783887, PMID 8292013, PMID 14550944, PMID 11751864, PMID 10777548, PMID 9756889, PMID 10922365, PMID 9724711, PMID 9826660, PMID 11517313, PMID 16738553, PMID 12826671, PMID 11964402, PMID 10094495, PMID 9298646, PMID 9873011, PMID 9767577, PMID 8612736, PMID 9150210, PMID 11139382, PMID 11092893, PMID 1325799, PMID 6190704, PMID 8808940, PMID 10844666, PMID 8704956, PMID 9168606, PMID 10915782, PMID 2034230, PMID 7875569, PMID 9205837